Pathway: betaine biosynthesis via choline pathway
Organism: Pseudomonas aeruginosa (strain ATCC 15692 / DSM 22644 / CIP 104116 / JCM 14847 / LMG 12228 / 1C / PRS 101 / PAO1)

Class: Amine and polyamine biosynthesis

Regulator: HTH-type transcriptional regulator BetI, gene betI (PA5374), UniProt Q9HTJ0
  Function: Repressor involved in the biosynthesis of the osmoprotectant glycine betaine. It represses transcription of the choline transporter BetT and the genes of BetAB involved in the synthesis of glycine betaine (By similarity).

Sub-pathway: betaine aldehyde from choline (cytochrome c reductase route)
Step 1 of 1: Oxygen-dependent choline dehydrogenase, gene betA (PA5372), UniProt Q9HTJ2, EC 1.1.99.1, 1.2.1.8
  choline + A = betaine aldehyde + AH2 [RHEA:17433]
  betaine aldehyde + NAD(+) + H2O = glycine betaine + NADH + 2 H(+) [RHEA:15305]
  Cofactors: FAD
  Function: Involved in the biosynthesis of the osmoprotectant glycine betaine. Catalyzes the oxidation of choline to betaine aldehyde and betaine aldehyde to glycine betaine at the same rate.
  Evidence for the pathway: by sequence model

Sub-pathway: betaine from betaine aldehyde
Step 1 of 1: NAD/NADP-dependent betaine aldehyde dehydrogenase, gene betB (PA5373), UniProt Q9HTJ1, EC 1.2.1.8
  betaine aldehyde + NAD(+) + H2O => glycine betaine + NADH + 2 H(+) [RHEA:15305] PMID:11104673
  betaine aldehyde + NADP(+) + H2O => glycine betaine + NADPH + 2 H(+) [RHEA:30067] PMID:11104673
  Cofactors: K(+)
  Evidence for the pathway: by sequence model
